One subsystem of iAM_Pf480, a genome-scale metabolic model of Plasmodium falciparum 3D7: 6 reactions and 7 genes.
The model file names no subsystems; reactions are grouped by the subsystem or pathway that their identifiers have in BiGG, VMH, KEGG or MetaCyc, so a group may be only a fragment of its pathway.

reaction | equation | compartment | EC | gene rule | PMID
1D-myo-inositol-3-phosphate lyase (isomerizing) | D-Glucose 6-phosphate <-> 1D-myo-Inositol 3-phosphate | cytosol | 5.5.1.4 | INO1 [PF3D7_0511800] | -
1D-myo-Inositol 3-phosphate phosphohydrolase | H2O + 1D-myo-Inositol 3-phosphate -> Myo-Inositol + Phosphate | cytosol | 3.1.3.25 | PF3D7_0802500 or PF3D7_0705500 | -
ATP:1D-myo-inositol-1,4,5-trisphosphate 6-phosphotransferase | ATP + 1D myo Inositol 1 4 5 trisphosphate -> ADP + H+ + 1D myo Inositol 1 4 5 6 tetrakisphosphate | cytosol | - | IPK2 [PF3D7_1316100] or HDA2 [PF3D7_1008000] or PF3D7_0514800 | -
D-myo-Inositol-1,4,5-trisphosphate 5-phosphohydrolase | H2O + 1D myo Inositol 1 4 5 trisphosphate -> 1D-myo-Inositol 1,4-bisphosphate + Phosphate | cytosol | - | SAC1 [PF3D7_1354200] or PF3D7_0802500 | -
D-myo-Inositol-1,4-bisphosphate 1-phosphohydrolase | H2O + 1D-myo-Inositol 1,4-bisphosphate -> 1D-myo-Inositol 4-phosphate + Phosphate | cytosol | 3.1.3.57 | - | -
1D-myo-Inositol 4-phosphate phosphohydrolase | H2O + 1D-myo-Inositol 4-phosphate -> Myo-Inositol + Phosphate | cytosol | 3.1.3.25 | - | -

Subsystem: Inositol phosphate metabolism